Pathway: dTTP biosynthesis
Organism: Shewanella sp. (strain ANA-3)

Class: Pyrimidine metabolism

Member: Thymidylate synthase, gene thyA (Shewana3_3039), UniProt A0KZP5, EC 2.1.1.45
  dUMP + (6R)-5,10-methylene-5,6,7,8-tetrahydrofolate = 7,8-dihydrofolate + dTMP [RHEA:12104]
  Location: Cytoplasm
  Evidence for the pathway: by sequence model
